A KEGG ortholog group

## Pathways
Exopolysaccharide biosynthesis (map00543)
Biofilm formation - Vibrio cholerae (map05111)

## Functional classification
Enzymes > 2. Transferases > 2.7  Transferring phosphorus-containing groups > 2.7.8  Transferases for other substituted phosphate groups > 2.7.8.31  this ortholog

This ortholog is undecaprenyl-phosphate glucose phosphotransferase.
KEGG ortholog K03606
Symbol: wcaJ
EC: 2.7.8.31

## Genes in model organisms
Escherichia coli K-12 MG1655: wcaJ

## Cross-references
COG: COG2148
GO: 0089702

## References
Wang C et al. Colanic acid biosynthesis in Escherichia coli is dependent on lipopolysaccharide structure and glucose availability. Microbiol Res 239:126527 (2020) doi:10.1016/j.micres.2020.126527
Patel KB et al. Functional characterization of UDP-glucose:undecaprenyl-phosphate glucose-1-phosphate transferases of Escherichia coli and Caulobacter crescentus. J Bacteriol 194:2646-57 (2012) doi:10.1128/JB.06052-11
